CCND1+CDK6
Organism: Homo sapiens
Identifier: complex of P24385_Q00534

Regulation collected from pathway and interaction resources:
- CDKN2A (Tumor suppressor ARF) inhibits CCND1+CDK6 [KEGG-MEDICUS, SIGNOR; PMID 8891723]
- CDKN2A (Cyclin-dependent kinase inhibitor 2A) inhibits CCND1+CDK6 [KEGG-MEDICUS, SIGNOR; PMID 8891723]
- Signalling regulators without a cited paper, each inhibits CCND1+CDK6: CDKN1A, CDKN2B [KEGG-MEDICUS]

Intercellular roles and location: intracellular